Reaction: 2-oxoglutarate + O2 + a 3-methyl-branched 2,3,4-saturated fatty acyl-CoA = CO2 + succinate
Not balanced or not checked.
Compounds:
- 2-oxoglutarate (MNXM1368744; chebi:16810), C5H4O5, charge -2, SMILES O=C([O-])CCC(=O)C(=O)[O-]
- O2 (MNXM735438; chebi:15379), O2, charge 0, SMILES O=O
- a 3-methyl-branched 2,3,4-saturated fatty acyl-CoA (MNXM97424; metacycM:3-Methyl-Saturated-Fatty-Acyl-CoA), C26H39N7O17P3S*, charge -4, SMILES [*]CC(C)CC(=O)SCCNC(=O)CCNC(=O)[C@H](O)C(C)(C)COP(=O)([O-])OP(=O)([O-])OC[C@H]1O[C@@H](N2C=NC3=C2N=CN=C3N)[C@H](O)[C@@H]1OP(=O)([O-])[O-]
- CO2 (MNXM13; chebi:16526), CO2, charge 0, SMILES O=C=O
- succinate (MNXM25; chebi:30031), C4H4O4, charge -2, SMILES O=C([O-])CCC(=O)[O-]

The same reaction in each source database:
- ModelSEED: O2 + 2-Oxoglutarate + 3-Methyl-Saturated-Fatty-Acyl-CoA = CO2 + Succinate

Names: 3-methyl-branched fatty acyl-CoA 2-hydroxylase

Source identifiers: ModelSEED rxn46333
MetaNetX MNXR186814
